Targeting the Complement–Sphingolipid System in COVID-19 and Gaucher Diseases: Evidence for a New Treatment Strategy
Targeting the Complement–Sphingolipid System in COVID-19 and Gaucher Diseases: Evidence for a New Treatment Strategy. Vyoma Snehal Trivedi, et al. Int J Mol Sci. 2022 Nov;23(22):14340. PMC9695449, F1

Legend. Complement-Glycosphingolipid Axis leads to the tissue inflammation in patients with Coronavirus Disease 2019 (COVID-19) and Gaucher Disease (GD). The interaction of Severe Acute Respiratory Syndrome Coronavirus-2 (SARS-CoV-2) with its cellular receptor (e.g., angiotensin converting enzyme-2; ACE2) triggers the massive generation of complement 5a (C5a) by SARS-CoV-2 and/or glycosphingolipid (GSL; glucosylceramide; GC)-specific immunoglobulin G1 immune complexes (SARS-CoV-2/GSL-IgG1-ICs)-mediated classical, SARS-CoV-2-IgM-ICs-mediated alternative, and crosslinking of SARS-CoV-2 mannose-binding lectin (MBL)-mediated lectin pathway of complement activation (A,B). The interaction of C5a and its C5aR1 receptor triggers glucosylceramide synthase (GCS)-mediated excess synthesis of GSLs, which ameliorates SARS-CoV-2 replication (C), as well as the overproduction of cytokines, chemokines and growth factors (D). These pro-inflammatory mediators cause excess tissue recruitment and activation of innate and adaptive immune cells, i.e., polymorphonuclear cell (PMN), monocytes (MO), macrophage (Mɸ), dendritic cell (DC), T cells, and the resulting excess production of pro-inflammatory cytokines (E; and listed in , , and ) and tissue destruction in patients with COVID-19 and GD patients with COVID-19 (F). Accordingly, the combined targeting of C5a–C5aR1 and/or GSL synthesis pathway could stop the SARS-CoV-2-mediated tissue inflammation and organ damage in patients with COVID-19 and GD patients with COVID-19.
